JB-788
organism not stated, Comparative Toxicogenomics Database, MeSH C554161

JB-788 binds to protein:
- ADRA1A (PMID 20580787)
